Organism: Desulfovibrio piger ATCC 29098
Source: RegPrecise 3
Regulator type: Transcription factor
Size: 4 genes in 1 operons
Method: comparative genomics reconstruction; positions are relative to the first gene's start codon

Regulated operons:
Operon DESPIG_02142-pflA-DESPIG_02144-DESPIG_02145
  Sites: AGAGAAAGTTTTTTT at -213 (score 5.5); CATTAAAATTTCTTT at -192 (score 5.2)
  DESPIG_02142: Pyruvate formate-lyase (EC 2.3.1.54)
  pflA (DESPIG_02143): Pyruvate formate-lyase activating enzyme (EC 1.97.1.4)
  DESPIG_02144: hypothetical protein
  DESPIG_02145: hypothetical protein

Regulon: DVU2275 regulon
Biological process: Pyruvate metabolism
Regulator family: Fis
Regulator locus tag: DESPIG_02141
Regulog: DVU2275 - Desulfovibrionales
